NH-Carbazole in Aryl Amination Reactions Catalyzed by 2-Aminobiphenyl Palladacycles
Important Role of NH-Carbazole in Aryl Amination Reactions Catalyzed by 2-Aminobiphenyl Palladacycles. Raquel J. Rama, et al. ACS Catal. 2023 Mar 17;13(6):3934-3948. PMC10029719, F10

Proposed catalytic cycle for aniline (blue pathway) and methylamine (green pathway).
